SULT2A1
Organism: Homo sapiens
Identifier: Q06520
Protein name: Sulfotransferase 2A1

Regulation collected from pathway and interaction resources:
1. Signalling regulators without a cited paper, each inhibits SULT2A1: AMBP, CBLB, HRC, PTPN6 [KEGG]
2. Signalling regulators without a cited paper, each activates SULT2A1: CD247, FCER1G, FYN, LCK, SLK, SYNM, TYROBP [KEGG]; E2F1, TFDP1, TFDP2 [Wang]
3. ESRRA (Steroid hormone receptor ERR1) induces transcription of SULT2A1 [ExTRI, GEREDB, NTNU.Curated; PMID 15878968, 21513704, 24038886]
4. GATA6 (Transcription factor GATA-6) induces transcription of SULT2A1 [ExTRI, TRRUST, DoRothEA confidence D; PMID 15388788, 19497978]
5. HNF4A (Hepatocyte nuclear factor 4-alpha) induces transcription of SULT2A1 [ARACNe-GTEx, DoRothEA-A, ExTRI, HTRI, HTRIdb, IntAct, PAZAR, TFe, DoRothEA confidence A; PMID 17595319, 17687072]
6. SF1 (Splicing factor 1) induces transcription of SULT2A1 [TRRUST; PMID 15388788, 15878968]
7. GATA1 (Erythroid transcription factor) induces transcription of SULT2A1 [ENCODE-distal, TRRUST; PMID 22865859]
8. GATA2 (Endothelial transcription factor GATA-2) induces transcription of SULT2A1 [ENCODE-distal, TRRUST; PMID 22865859]
9. MED1 (Mediator of RNA polymerase II transcription subunit 1) induces transcription of SULT2A1 [TRRUST; PMID 19497978]
10. PPARA (Peroxisome proliferator-activated receptor alpha) induces transcription of SULT2A1 [TRRUST, DoRothEA confidence D; PMID 20110263]
11. hsa-miR-486 targets the mRNA of SULT2A1 [miRTarBase; PMID 31445882]
12. Small molecules without a cited paper, each acts on SULT2A1: 126941 [CancerDrugsDB]
13. Binding partners, no direction known: STAT3 [InnateDB, Lit-BM-17; PMID 21988832]; SULT1B1 [HuRI, IntAct; PMID 25416956, 32296183]; SULT2A1 [HINT, HPRD; PMID 10854859, 11172807]

Intercellular roles and location: intracellular